Curated chemical-gene interactions, Comparative Toxicogenomics Database
Organism: Rattus norvegicus

Interactions in context:
- the compound inhibits the reaction [Taurocholic Acid results in increased expression of FLT1 protein] (PMID 32351125)
- the compound inhibits the reaction [Taurocholic Acid results in increased expression of IL6 protein] (PMID 32351125)
- the compound inhibits the reaction [Taurocholic Acid results in increased activity of MPO protein] (PMID 32351125)
- the compound inhibits the reaction [Taurocholic Acid results in increased expression of TNF protein] (PMID 32351125)
- the compound inhibits the reaction [Taurocholic Acid results in increased expression of VEGFA protein] (PMID 32351125)

Effects on cell and tissue processes:
- the compound inhibits the reaction [Taurocholic Acid results in increased amylase activity], in Serum (PMID 32351125)
- the compound inhibits the reaction [[Taurocholic Acid results in increased lipid oxidation] which results in increased abundance of Malondialdehyde], in Pancreas (PMID 32351125)
- the compound inhibits the reaction [Taurocholic Acid results in increased necrotic cell death], in Pancreas (PMID 32351125)

Compound: Heparin, Low-Molecular-Weight (MeSH D006495)
